Danirixin (USAN/INN)
KEGG drug D10387

[Properties]
  Formula: C19H21ClFN3O4S
  Exact mass: 441.0925
  Mol weight: 441.90

[Efficacy]
  Anti-inflammatory, Chemokine (C-X-C motif) receptor 2 antagonist

[Targets]
  CXCR2 (IL8RB, CD182)

[Pathways of the targets]
  Cytokine-cytokine receptor interaction (hsa04060)
  Chemokine signaling pathway (hsa04062)

[Classification]
  Target-based classification of drugs > Signaling molecules and receptors > Cytokine receptors > Chemokine receptors > CXCR2 (IL8RB, CD182)

[Comment]
  Treatment of COPD

[Cross-references]
  CAS: 954126-98-8
  PubChem: 172232480
